Wolfe Cycle
Methanogens: pushing the boundaries of biology. Nicole R. Buan. Emerg Top Life Sci. 2018 Dec 12;2(4):629-646. PMC7289024, F1

Arrows represent direction of biochemical reactions. Black, reaction steps and directions common to all five methanogenesis pathways from C1 compounds or acetate. (a) Hydrogenotrophic (red) and carboxydotrophic (blue) methanogenesis pathways. Formic acid and primary or secondary alcohols are oxidized to CO2 and hence methanogens that grow on these substrates use the hydrogenotrophic pathway. (b) Methyl respiration pathway (orange) and methylotrophic pathway (green). (c) Acetoclastic pathway (fuchsia). Purple, reactions are found only in Methanosarcina species; gray, proposed reactions. Shaded, electron bifurcation/confurcation reaction steps; CoB-SH, coenzyme B thiol; CoM-SH, coenzyme M thiol; CoM-S-S-CoB, coenzyme M-coenzyme B heterodisulfide; Fd, ferredoxin; Fdred, reduced ferredoxin; H4MPT, tetrahydromethanopterin; MFR, methanofuran; MPh, methanophenazine; MPhH2, reduced methanophenazine. See for reactions and enzyme names.
